A KEGG ortholog group

## Functional classification
  KEGG Orthology (KO) > Brite Hierarchies > Viral protein families > Viral proteins
  Viral proteins > dsDNA viruses (phages) > Escherichia phage

This ortholog is Straboviridae putative endonuclease SegB.
KEGG ortholog K27655
Symbol: segB
EC: 3.1.-.-

## References
  Miller ES et al. Bacteriophage T4 genome. Microbiol Mol Biol Rev 67:86-156, table of contents (2003) doi:10.1128/mmbr.67.1.86-156.2003
  Sharma M et al. Identification of a family of bacteriophage T4 genes encoding proteins similar to those present in group I introns of fungi and phage. Proc Natl Acad Sci U S A 89:6658-62 (1992) PMID:1631169
